MNXR180475: Glycine Hydroxymethyltransferase

Reaction: (6R)-5,10-methylene-5,6,7,8-tetrahydrofolate (MNXM1102150) + glycine (MNXM29) = (6S)-5,6,7,8-tetrahydrofolate (MNXM1103936) + Chlorplastic Serine (MNXM499385)
Not balanced or not checked.
Compounds:
- (6R)-5,10-methylene-5,6,7,8-tetrahydrofolate (MNXM1102150; chebi:15636), C20H21N7O6, charge -2, SMILES NC1=NC2=C(C(=O)N1)N1CN(C3=CC=C(C(=O)N[C@@H](CCC(=O)[O-])C(=O)[O-])C=C3)C[C@H]1CN2
- glycine (MNXM29; chebi:57305), C2H5NO2, charge 0, SMILES [NH3+]CC(=O)[O-]
- (6S)-5,6,7,8-tetrahydrofolate (MNXM1103936; chebi:57453), C19H21N7O6, charge -2, SMILES NC1=NC2=C(N[C@@H](CNC3=CC=C(C(=O)N[C@@H](CCC(=O)[O-])C(=O)[O-])C=C3)CN2)C(=O)N1
- Chlorplastic Serine (MNXM499385; seedM:cpd30008)
EC numbers: 2.1.2.1 (glycine hydroxymethyltransferase)

The same reaction in each source database:
- ModelSEED rxn33976 (Glycine Hydroxymethyltransferase; JM_Cre_340): Tetrahydrofolate + Chlorplastic Serine = Glycine + 5-10-Methylenetetrahydrofolate
